# System N-like transporters
Class: transporter

Members:
- Sodium-coupled neutral amino acid transporter 3: SLC38A3 (solute carrier family 38 member 3)
- Sodium-coupled neutral amino acid transporter 5: SLC38A5 (solute carrier family 38 member 5)